lysine---8-amino-7-oxononanoate transaminase
EC 2.6.1.105
Class: Transferases > Transferring nitrogenous groups > Transaminases
Systematic name: L-lysine:8-amino-7-oxononanoate aminotransferase
Also called: DAPA aminotransferase (ambiguous); bioA (gene name) (ambiguous); bioK (gene name)

## Reaction
L-lysine + 8-amino-7-oxononanoate = (S)-2-amino-6-oxohexanoate + 7,8-diaminononanoate

## Reactions in KEGG
L-Lysine + 8-Amino-7-oxononanoate <=> L-2-Aminoadipate 6-semialdehyde + 7,8-Diaminononanoate (R10699)

## Substrates
L-lysine; 8-amino-7-oxononanoate

## Products
(S)-2-amino-6-oxohexanoate; 7,8-diaminononanoate

## Pathways
Biotin metabolism (map00780)
Metabolic pathways (map01100)

## Comment
A pyridoxal 5'-phosphate enzyme [2]. Participates in the pathway for biotin biosynthesis. The enzyme from the bacterium Bacillus subtilis cannot use S-adenosyl-L-methionine as amino donor and catalyses an alternative reaction for the conversion of 8-amino-7-oxononanoate to 7,8-diaminononanoate (cf. EC 2.6.1.62, adenosylmethionine---8-amino-7-oxononanoate transaminase).

## Orthologs
lysine---8-amino-7-oxononanoate aminotransferase (bioA, bioK, K19563)

## History
EC 2.6.1.105 created 2014

## References
Van Arsdell SW et al. Removing a bottleneck in the Bacillus subtilis biotin pathway: bioA utilizes lysine rather than S-adenosylmethionine as the amino donor in the KAPA-to-DAPA reaction. Biotechnol Bioeng 91:75-83 (2005) PMID:15880481
Dey S et al. Structural characterization of the Mycobacterium tuberculosis biotin biosynthesis enzymes 7,8-diaminopelargonic acid synthase and dethiobiotin synthetase . Biochemistry 49:6746-60 (2010) PMID:20565114
